Gene list: E2FA/DPA_CONFIRMED_AND_UNCONFIRMED
Species: Arabidopsis thaliana
Database: PlantGSEA
Description: Confirmed and Unconfirmed target genes of transcription factor: E2Fa/Dpa

Confirmed and Unconfirmed target genes of transcription factor: E2Fa/Dpa according to Yilmaz et al: AGRIS: the Arabidopsis Gene Regulatory Information Server, an update. Nucleic acids research 2011, 39(Database issue):D1118-1122
Authors: Xijin Ge
Collection: TF

Genes (106):
- AHP2 (Tat-binding protein 1(Tbp-1)-interacting protein (TBPIP))
- ARP (apurinic endonuclease-redox protein)
- ASF1B (anti- silencing function 1b)
- ASG3 (SNF2 domain-containing protein / helicase domain-containing protein)
- AT1G07270 (Cell division control, Cdc6)
- AT1G20720 (RAD3-like DNA-binding helicase protein)
- AT1G20750 (RAD3-like DNA-binding helicase protein)
- AT1G33420 (RING/FYVE/PHD zinc finger superfamily protein)
- AT1G34770 (melanoma-associated antigen G1-like protein)
- AT1G45110 (Tetrapyrrole (Corrin/Porphyrin) Methylase)
- AT1G68200 (Zinc finger C-x8-C-x5-C-x3-H type family protein)
- AT1G79890 (RAD3-like DNA-binding helicase protein)
- AT1G80720 (Mitochondrial glycoprotein family protein)
- AT2G24970 (spindle/kinetochore-associated protein)
- AT2G46200 (U11/U12 small nuclear ribonucleoprotein)
- AT2G46380 (extra-large G-like protein, putative (DUF3133))
- AT2G47680 (zinc finger (CCCH type) helicase family protein)
- AT3G02820 (zinc knuckle (CCHC-type) family protein)
- AT3G12170 (Chaperone DnaJ-domain superfamily protein)
- AT3G14890 (phosphoesterase)
- AT3G17030 (Nucleic acid-binding proteins superfamily)
- AT3G23020 (Tetratricopeptide repeat (TPR)-like superfamily protein)
- AT3G27640 (Transducin/WD40 repeat-like superfamily protein)
- AT3G42660 (transducin family protein / WD-40 repeat family protein)
- AT3G51450 (Calcium-dependent phosphotriesterase superfamily protein)
- AT3G60660 (spindle/kinetochore-associated-like protein)
- AT3G63480 (ATP binding microtubule motor family protein)
- AT4G17760 (PCNA domain-containing protein)
- AT4G23860 (PHD finger protein-like protein)
- AT4G30840 (Transducin/WD40 repeat-like superfamily protein)
- AT5G03700 (D-mannose binding lectin protein with Apple-like carbohydrate-binding domain-containing protein)
- AT5G06590 (uncharacterized protein)
- AT5G07950 (uncharacterized protein)
- AT5G14530 (Transducin/WD40 repeat-like superfamily protein)
- AT5G19920 (Transducin/WD40 repeat-like superfamily protein)
- AT5G42680 (MIZU-KUSSEI-like protein (Protein of unknown function, DUF617))
- AT5G63960 (DNA polymerase delta subunit 1)
- ATIM (timeless family protein)
- ATJ6 (J-domain protein 6)
- ATRAD17 (RADIATION SENSITIVE 17)
- ATX1 (homolog of anti-oxidant 1)
- ATXR6 (TRITHORAX-RELATED PROTEIN 6)
- CDC45 (cell division cycle 45)
- CDC6 (cell division control 6)
- CDKB1;1 (cyclin-dependent kinase B1;1)
- CDT1A (CDT1-like protein A)
- CHR17 (chromatin remodeling factor17)
- CMT3 (chromomethylase 3)
- CTF18 (P-loop containing nucleoside triphosphate hydrolases superfamily protein)
- CTF7 (protein CTF7)
- DEL3 (DP-E2F-like protein 3)
- DUT1 (DUTP-PYROPHOSPHATASE-LIKE 1)
- ELP2 (elongator protein 2)
- EMB2773 (PHD finger family protein)
- EMB2775 (ATPase family associated with various cellular activities (AAA))
- EMB2813 (DNA primase, large subunit family)
- ETG1 (E2F target protein 1 (ETG1))
- FANCM (DEAD/DEAH box RNA helicase family protein)
- FAS1 (chromatin assembly factor-1 (FASCIATA1) (FAS1))
- FBL17 (RNI-like superfamily protein)
- GYRA (DNA GYRASE A)
- HAG2 (histone acetyltransferase of the GNAT family 2)
- HMGB6 (high-mobility group box 6)
- ICU2 (DNA-directed DNA polymerase)
- LIG1 (DNA ligase 1)
- MCM2 (minichromosome maintenance (MCM2/3/5) family protein)
- MCM4 (Minichromosome maintenance (MCM2/3/5) family protein)
- MCM8 (minichromosome maintenance 8)
- MCM9 (minichromosome maintenance 9)
- MET1 (methyltransferase 1)
- MIM (P-loop containing nucleoside triphosphate hydrolases superfamily protein)
- MSH1 (MUTL protein homolog 1)
- MSH3 (homolog of DNA mismatch repair protein MSH3)
- MSH6 (MUTS homolog 6)
- ORC1B (origin of replication complex 1B)
- ORC3 (origin recognition complex subunit 3)
- ORC6 (origin recognition complex protein 6)
- PCNA1 (proliferating cellular nuclear antigen 1)
- PCNA2 (proliferating cell nuclear antigen 2)
- PMS1 (DNA mismatch repair protein)
- POLA2 (DNA polymerase alpha 2)
- POLA3 (DNA primase POLA3)
- POLD2 (DNA polymerase delta small subunit)
- POLD3 (DNA-directed DNA polymerase)
- POLH (Y-family DNA polymerase H)
- PSF1 (partner of SLD five 1)
- RAD5 (DNA/RNA helicase protein)
- RBR1 (retinoblastoma-related 1)
- RECQI1 (RECQ helicase l1)
- REV3 (recovery protein 3)
- RNR1 (ribonucleotide reductase 1)
- RPA2 (replicon protein A2)
- RPA32B (Replication protein A, subunit RPA32)
- SGA2 (ASF1 like histone chaperone)
- SLD5 (DNA replication protein-like protein)
- SMC2 (structural maintenance of chromosomes 2)
- SMC6A (structural maintenance of chromosomes 6A)
- SYN3 (Rad21/Rec8-like family protein)
- TCX2 (TESMIN/TSO1-like CXC 2)
- TO2 (thioredoxin O2)
- TOP3A (topoisomerase 3alpha)
- TSO2 (Ferritin/ribonucleotide reductase-like family protein)
- UNG (uracil dna glycosylase)
- UTR1 (UDP-galactose transporter 1)
- UVR3 (DNA photolyase family protein)
- XBAT34 (uncharacterized protein)
